TMEM67: pathway-derived functional interactions
Reactome functional interaction network. Organism: Homo sapiens.

TMEM67 acts on [catalysis] RAB8A.
TMEM67 is acted on by [activation] SEPTIN2.
TMEM67 is functionally linked, without direction, to [same complex, shared input] ACTR1A, AKAP9, ALMS1, C2CD3, CDK1, CDK5RAP2, CEP131, CEP135, CEP152, CEP162, CEP164, CEP192, CEP250, CEP290, CEP41, CEP43, CEP57, CEP63, CEP70, CEP72, CEP76, CEP78, CEP83, CEP89, CETN2, CKAP5, CLASP1, CNTRL, CPAP, CSNK1D, CSNK1E, DCTN1, DCTN2, DCTN3, DYNC1H1, DYNC1I2, DYNLL1, FBF1, HAUS1, HAUS2, HAUS3, HAUS4, HAUS5, HAUS6, HAUS7, HAUS8, HSP90AA1, IQCB1, KIF24, MAPRE1, MARK4, NDE1, NEDD1, NEK2, NINL, NPHP1, NPHP4, ODF2, OFD1, PAFAH1B1, PCM1, PCNT, PLK1, PLK4, PPP2R1A, PRKACA, PRKAR2B, RAB11A, RAB3IP, RPGRIP1L, SCLT1, SDCCAG8, SFI1, SSNA1, TTBK2, TUBA1A, TUBA4A, TUBB, TUBB4A, TUBB4B, TUBG1, YWHAE, YWHAG.
TMEM67 is functionally linked, without direction, to [same complex] AHI1, B9D1, B9D2, CC2D2A, MKS1, TCTN1, TCTN2, TCTN3, TMEM216.